1D-myo-inositol (1,2,3) trisphosphate (cpd24654) in ModelSEED biochemistry

formula C6H9O15P3, charge -6, mass 420.0; SMILES O=P([O-])([O-])O[C@@H]1[C@H](OP(=O)([O-])[O-])[C@@H](O)[C@H](O)[C@@H](O)[C@@H]1OP(=O)([O-])[O-]; InChIKey GKDKOMAJZATYAY-QWBQGLJISA-H

Synonyms: D-myo-inositol (1,2,3) trisphosphate; I(1,2,3)P3; Ins(1,2,3)P3

MetaCyc CPD-6745

Formed in:
- H2O + 1D-myo-inositol (1,2,3,6) tetrakisphosphate <=> Phosphate + 1D-myo-inositol (1,2,3) trisphosphate (rxn24272)
- H2O + 1D-myo-inositol (1,2,3,4) tetrakisphosphate <=> Phosphate + 1D-myo-inositol (1,2,3) trisphosphate (rxn24280)
Consumed in:
- H2O + 1D-myo-inositol (1,2,3) trisphosphate <=> Phosphate + 1D-myo-inositol (1,2) biphosphate (rxn24274)